dTDP-N-hydroxy-beta-L-evernosamine
KEGG compound C20766

## Properties
- Formula: C18H31N3O14P2
- Exact mass: 575.1281
- Mol weight: 575.40

## Reactions
- dTDP-beta-L-evernosamine + NADPH + H+ + Oxygen <=> dTDP-N-hydroxy-beta-L-evernosamine + NADP+ + H2O (R10662, EC 1.14.13.187)
- dTDP-N-hydroxy-beta-L-evernosamine + NADPH + H+ + Oxygen <=> dTDP-2,3,6-trideoxy-3-C-methyl-4-O-methyl-3-nitroso-beta-L-arabino-hexopyranose + NADP+ + 2 H2O (R10663, EC 1.14.13.187)

## Cross-references
- PubChem: 254741234
